Ganglioside-GT2 (cpd36084) in ModelSEED biochemistry

formula C72H117N5O42R, charge -3; SMILES *C(=O)N[C@@H](CO[C@@H]1O[C@H](CO)[C@@H](O[C@@H]2O[C@H](CO)[C@H](O[C@@H]3O[C@H](CO)[C@H](O)[C@H](O)[C@H]3NC(C)=O)[C@H](O[C@]3(C(=O)[O-])C[C@H](O)[C@@H](NC(C)=O)[C@H]([C@H](O)[C@@H](CO)O[C@]4(C(=O)[O-])C[C@H](O)[C@@H](NC(C)=O)[C@H]([C@H](O)[C@@H](CO)O[C@]5(C(=O)[O-])C[C@H](O)[C@@H](NC(C)=O)[C@H]([C@H](O)[C@H](O)CO)O5)O4)O3)[C@H]2O)[C@H](O)[C@H]1O)[C@H](O)/C=C/CCCCCCCCCCCCC

Synonyms: II3(NeuAc)3Gg3Cer; a ganglioside GT2; ganglioside GT2 (d18:1(4E)); ganglioside GT2(3-)

MetaCyc Ganglioside-GT2; ChEBI 87788

Formed in:
- NeuAc-alpha2->8NeuAc-alpha2->8NeuAc2->3LacCer + UDP-GalNAc <=> UDP + H+ + Ganglioside-GT2 (rxn44343)
Consumed in:
- UDP-D-galactopyranose + Ganglioside-GT2 <=> UDP + H+ + Ganglioside-GT1c (rxn46021)